Caption: Reactions associated with nitrogen fixation in UCYN-A and the facilitating substrates imported from the host. Substrates (shown in cyan) have been ranked in order of their N2-fixation yield (mmol N2 fixed/mmol CO2 uptake). The bar chart shows nitrogen fixation, total ATP yield, and total NADPH yield flux for four alternative substrates, normalized by the maximal value observed across substrates. Metabolites are shown in blue and enzymes in orange in the pathway diagram (right).
Paper: Elucidation of trophic interactions in an unusual single-cell nitrogen-fixing symbiosis using metabolic modeling. Debolina Sarkar, et al. PLoS Comput Biol. 2021 May;17(5):e1008983. PMC8143392, F3
Pathway figure: Nitrogen fixation in UCYN-A
